MNXR175864: RXN-10923.c

Reaction: chromopyrrolate (MNXM10963) + NH4(+) (MNXM729302) = 2 2-iminio-3-(indol-3-yl)propanoate (MNXM726420)
Not balanced or not checked.
Compounds:
- chromopyrrolate (MNXM10963; chebi:133898), C22H13N3O4, charge -2, SMILES O=C([O-])C1=C(C2=CNC3=C2C=CC=C3)C(C2=CNC3=C2C=CC=C3)=C(C(=O)[O-])N1
- NH4(+) (MNXM729302; chebi:28938), H4N, charge 1, SMILES [H][N+]([H])([H])[H]
- 2-iminio-3-(indol-3-yl)propanoate (MNXM726420; chebi:59193), C11H10N2O2, charge 0, SMILES [NH2+]=C(CC1=CNC2=C1C=CC=C2)C(=O)[O-]

The same reaction in each source database:
- ModelSEED rxn21219 (RXN-10923.c): 2 2-imino-3-(indol-3-yl)propanoate = NH3 + 3 H+ + chromopyrrolate
